GntR regulon
Variovorax paradoxus S110, RegPrecise 3

Biological process: Gluconate utilization
Effector: Gluconate
Regulator family: LacI
Regulator locus tag: Vapar_6141
Regulog: GntR - Comamonadaceae
Regulator type: Transcription factor
Regulation mode: repressor
Size: 3 genes in 2 operons
Method: comparative genomics reconstruction; positions are relative to the first gene's start codon

Regulated operons:
- gntR. Sites: CAGGGATAGCGCTATCCCGC at -145 (score 5.8); CTGGGACAGCGCTATCCTAG at -70 (score 6.1); CTAGGACAGCGCTGTCCAAT at -54 (score 5.7). Genes: gntR (Vapar_6141): Gluconate utilization transcriptional regulator GntR, LacI family.
- gntT-gntK3. Sites: ATTGGACAGCGCTGTCCTAG at -157 (score 5.7); CTAGGATAGCGCTGTCCCAG at -141 (score 6.1); GCGGGATAGCGCTATCCCTG at -66 (score 5.8). Genes: gntT (Vapar_6142): High-affinity H+/gluconate symporter; gntK3 (Vapar_6143): Gluconokinase, Firmicutes type (EC 2.7.1.12).
